iKS1317 (BioModels BIOMD0000001087): Phenylalanine metabolism
Organism: an unnamed organism
12 reactions and 24 genes.
The model assigns no subsystems; reactions are grouped by the KEGG pathway of their KEGG reaction, so a group may be only a fragment of its pathway.

reaction | equation | compartment | EC | gene rule | PMID
2,3-dehydroadipyl-CoA hydratase | 2,3-dehydroadipyl-CoA + H2O <=> (3S)-3-Hydroxyadipyl-CoA | cytoplasm | 4.2.1.17 | SC5F2A.15 [SCO6732] or SCD10.16 [SCO4384] | -
3-hydroxyadipyl-CoA dehydrogenase (NAD+) | (3S)-3-Hydroxyadipyl-CoA + NAD+ <=> H+ + NADH + 3-Oxoadipyl-CoA | cytoplasm | 1.1.1.35, 1.1.1.157 | SC5F2A.15 [SCO6732] or SCBAC19F3.11 [SCO0984] or SCI35.13 [SCO1591] or SCH69.04c [SCO3834] or 2SC6G5.29 [SCO5385] or SCO6475 | -
3-oxoadipyl-CoA thiolase | CoA + 3-Oxoadipyl-CoA => Acetyl-CoA + Succinyl-CoA | cytoplasm | 2.3.1.174 | SCO6701 or pcaF [SCO6967] or SCE25.20 [SCO3079] or SC5F2A.14 [SCO6731] | -
phenylalanine transaminase | 2-Oxoglutarate + L-Phenylalanine <=> L-Glutamate + Phenylpyruvate | cytoplasm | 2.6.1.9 | SCI39.06 [SCO1859] or SCO2053 or SCO3944 or SCO4645 or SCH10.36 [SCO3658] | -
phenylpyruvate decarboxylase | H+ + Phenylpyruvate => CO2 + Phenylacetaldehyde | cytoplasm | 4.1.1.43 | - | -
aldehyde dehydrogenase (phenylacetaldehyde, NAD) | H2O + NAD+ + Phenylacetaldehyde => 2 H+ + NADH + Phenylacetic acid | cytoplasm | 1.2.1.39 | SCI35.34c [SCO1612] | -
phenylacetate-CoA ligase | ATP + CoA + Phenylacetic acid => AMP + Phenylacetyl-CoA + Diphosphate | cytoplasm | 6.2.1.30 | SCO7469 | -
phenylacetyl-CoA thioesterase | H2O + Phenylacetyl-CoA => CoA + H+ + Phenylacetic acid | cytoplasm | 3.1.2.- | SCO7470 | -
L-Phenylalanine carboxy-lyase | H+ + L-Phenylalanine => CO2 + Phenethylamine | cytoplasm | 4.1.1.53 | - | -
Phenethylamine oxidase | H2O + O2 + Phenethylamine => Hydrogen peroxide + Ammonium + Phenylacetaldehyde | cytoplasm | 1.4.3.6 | - | -
2-oxopent-4-enoate hydratase | H2O + 2-oxopent-4-enoate => 4-hydroxy-2-ketovalerate | cytoplasm | 4.2.1.80 | SCP1299 or SCP155c | -
cyclase | 4-hydroxy-2-ketovalerate => Acetaldehyde + Pyruvate | cytoplasm | 4.1.3.39 | SC4G6.17c [SCO2048] or SCP1301 or SCP153c | -